MNXR117285: 1,2-dihydroxyethylphosphonate kinase

Reaction: H(+) + ADP + 1-hydroxy-2-phosphorylethylphosphonate = ATP + 1,2-dihydroxyethylphosphonate
Mass and charge balanced.
Compounds:
- H(+) (MNXM1; mnx:PROTON), H, charge 1, SMILES [H+]
- ADP (MNXM40333; chebi:456216), C10H12N5O10P2, charge -3, SMILES NC1=NC=NC2=C1N=CN2[C@@H]1O[C@H](COP(=O)([O-])OP(=O)([O-])[O-])[C@@H](O)[C@H]1O
- 1-hydroxy-2-phosphorylethylphosphonate (MNXM9613; metacycM:CPD-12969), C2H5O8P2, charge -3, SMILES O=P([O-])([O-])OCC(O)P(=O)([O-])O
- ATP (MNXM3; chebi:30616), C10H12N5O13P3, charge -4, SMILES NC1=NC=NC2=C1N=CN2[C@@H]1O[C@H](COP(=O)([O-])OP(=O)([O-])OP(=O)([O-])[O-])[C@@H](O)[C@H]1O
- 1,2-dihydroxyethylphosphonate (MNXM9530; metacycM:CPD-12968), C2H6O5P, charge -1, SMILES O=P([O-])(O)C(O)CO
EC numbers: 2.7.1; 2.7.1.-

The same reaction in each source database:
- MetaCyc RXN-12007: 1,2-dihydroxyethylphosphonate + ATP => H+ + 1-hydroxy-2-phosphorylethylphosphonate + ADP
- ModelSEED rxn22309 (1,2-dihydroxyethylphosphonate kinase; RXN-12007.c): ATP + 1,2-dihydroxyethylphosphonate = ADP + H+ + 1-hydroxy-2-phosphorylethylphosphonate
